One subsystem of Genome-scale metabolic model of Staphylococcus epidermidis ATCC 12228 (BioModels MODEL2012220002), a genome-scale metabolic model of Staphylococcus epidermidis ATCC 12228: 2 reactions and 5 genes.

1. Molybdate transport via ABC system, EC 3.6.3.29
   ATP [cytosol] + H2O [cytosol] + Molybdate [extracellular space] -> ADP [cytosol] + H+ [cytosol] + Molybdate [cytosol] + Phosphate [cytosol]
   Genes: NP_764097.1 or (NP_765405.1 and NP_765406.1 and NP_765407.1)

2. NAD diphosphatase, EC 3.6.1.22, 3.6.1.9
   H2O + NAD+ -> AMP + 2 H+ + NMN  (cytosol)
   Genes: NP_765144.1

Subsystem: sep03420